# Gbeta/gamma-CACNA signaling
KEGG network element N01899, Homo sapiens
Type: Reference

## Definition
(GNAI,GNAO) // (GNB+GNG) -| CACNA1A/B

## Steps
(1) (GNAI,GNAO) (((GNAI1, GNAI2, GNAI3), GNAO1)) has lost its interaction with (GNB+GNG) ((GNB1, GNB2, GNB3, GNB4, GNB5)+(GNG2, GNG3, GNG4, GNG5, GNG7, GNG8, GNG10, GNG11, GNG12, GNG13, GNGT1, GNGT2)).
(2) (GNB+GNG) inhibits CACNA1A/B (CACNA1A, CACNA1B).

## Genes
  GNAI1; G protein subunit alpha i1 (GeneID 2770)
  GNAI2; G protein subunit alpha i2 (GeneID 2771)
  GNAI3; G protein subunit alpha i3 (GeneID 2773)
  GNAO1; G protein subunit alpha o1 (GeneID 2775)
  GNB1; G protein subunit beta 1 (GeneID 2782)
  GNB2; G protein subunit beta 2 (GeneID 2783)
  GNB3; G protein subunit beta 3 (GeneID 2784)
  GNB4; G protein subunit beta 4 (GeneID 59345)
  GNB5; G protein subunit beta 5 (GeneID 10681)
  GNG2; G protein subunit gamma 2 (GeneID 54331)
  GNG3; G protein subunit gamma 3 (GeneID 2785)
  GNG4; G protein subunit gamma 4 (GeneID 2786)
  GNG5; G protein subunit gamma 5 (GeneID 2787)
  GNG7; G protein subunit gamma 7 (GeneID 2788)
  GNG8; G protein subunit gamma 8 (GeneID 94235)
  GNG10; G protein subunit gamma 10 (GeneID 2790)
  GNG11; G protein subunit gamma 11 (GeneID 2791)
  GNG12; G protein subunit gamma 12 (GeneID 55970)
  GNG13; G protein subunit gamma 13 (GeneID 51764)
  GNGT1; G protein subunit gamma transducin 1 (GeneID 2792)
  GNGT2; G protein subunit gamma transducin 2 (GeneID 2793)
  CACNA1A; calcium voltage-gated channel subunit alpha1 A (GeneID 773)
  CACNA1B; calcium voltage-gated channel subunit alpha1 B (GeneID 774)

## Network maps
  Neuroactive ligand signaling (nt06544)

## Pathways
  GABAergic synapse (hsa04727)

## References
  Savica R and Benarroch EE. Dopamine receptor signaling in the forebrain: recent insights and clinical implications. Neurology 83:758-67 (2014) PMID:25037203
